N1-(5-Phospho-alpha-D-ribosyl)-5,6-dimethylbenzimidazole
KEGG compound C04778
Also called: alpha-Ribazole 5'-phosphate

Properties:
* Formula: C14H19N2O7P
* Exact mass: 358.0930
* Mol weight: 358.28

Reactions:
* Nicotinate D-ribonucleotide + Dimethylbenzimidazole <=> Nicotinate + N1-(5-Phospho-alpha-D-ribosyl)-5,6-dimethylbenzimidazole + H+ (R04148, EC 2.4.2.21)
* N1-(5-Phospho-alpha-D-ribosyl)-5,6-dimethylbenzimidazole + H2O <=> alpha-Ribazole + Orthophosphate (R04594, EC 3.1.3.73)
* Adenosine-GDP-cobinamide + N1-(5-Phospho-alpha-D-ribosyl)-5,6-dimethylbenzimidazole <=> GMP + Adenosylcobalamin 5'-phosphate (R11174, EC 2.7.8.26)

Pathways:
* Porphyrin metabolism (map00860)
* Metabolic pathways (map01100)
* Biosynthesis of cofactors (map01240)

Modules:
* Cobalamin biosynthesis, cobyrinate a,c-diamide => cobalamin (M00122)

Cross-references:
* CAS: 975-91-7
* PubChem: 7342
* ChEBI: 16837
* PDB-CCD: RBZ[PDBj]
* J-GLOBAL: J863.623K
